Causal activity model. Organism: Danio rerio.

1. activity of prmt7 [mutant phenotype: PMID 30383201]
   is causally upstream of or within, positive effect (+) step 2 (cytoskeleton organization) [mutant phenotype: PMID 30383201]
2. cytoskeleton organization
   part of: epiboly involved in gastrulation with mouth forming second [PMID 30383201]
Other statements:
- cytoskeleton organization
- epiboly involved in gastrulation with mouth forming second
- molecular_function
- prmt7

Gene products: prmt7

Model: ZDB-PUB-181102-4 prmt7 and epiboly